Pathway figure: CCM1 and the second life of proteins in adhesion complexes
Paper: CCM1 and the second life of proteins in adhesion complexes. Maaike CW van den Berg, et al. Cell Adh Migr. 2014 Mar 1;8(2):146-157. PMC4049860, F3
Possible Homo sapiens genes, matched automatically to the figure's text: CTNNB1, LRP6, LRP5, APC

Caption: Figure 3. Dual role of proteins in adhesion complexes and transcription regulation. In absence of wnt signaling, β-catenin is degraded by the APC-destruction complex, whereas in presence of wnt signaling, degradation of β-catenin by APC is prevented and β-catenin activates TCF/LEF-mediated transcription (Left panel). Disruption of E-cadherin signaling by, for example, ADAM10-mediated cleavage of E-cadherin, results in nuclear translocation of β-catenin, and subsequent activation of the Wnt signaling pathway. However, following complete disintegration of the E-cadherin complex, the cytoplasmic domain of E-cadherin, derived after proteolytic cleavage and in addition p120ctn, may also translocate to the nucleus (Right panel). Combined or in isolation this nuclear shuttling of E-cadherin complex proteins may have different biological outcome. Multiple signals, like stress signals can result in nuclear localization of FAK, a key component of integrin signaling (left panel).
